Protoporphyrin-IX biosynthesis in Campylobacter concisus (strain 13826)

Class: Porphyrin-containing compound metabolism

Sub-pathway: 5-aminolevulinate from L-glutamyl-tRNA(Glu)
Step 1 of 2: Glutamyl-tRNA reductase, gene hemA (Ccon26_08200), UniProt A7ZD34, EC 1.2.1.70
  (S)-4-amino-5-oxopentanoate + tRNA(Glu) + NADP(+) = L-glutamyl-tRNA(Glu) + NADPH + H(+) [RHEA:12344]
  Function: Catalyzes the NADPH-dependent reduction of glutamyl-tRNA(Glu) to glutamate 1-semialdehyde (GSA).
  Evidence for the pathway: by sequence model
Step 2 of 2: Glutamate-1-semialdehyde 2,1-aminomutase, gene hemL (Ccon26_05950), UniProt A7ZCH5, EC 5.4.3.8
  (S)-4-amino-5-oxopentanoate = 5-aminolevulinate [RHEA:14265]
  Cofactors: pyridoxal 5'-phosphate
  Location: Cytoplasm
  Evidence for the pathway: by sequence model

Sub-pathway: coproporphyrinogen-III from 5-aminolevulinate
Step 2 of 4: Porphobilinogen deaminase, gene hemC (Ccon26_08230), UniProt A7ZD37, EC 2.5.1.61
  4 porphobilinogen + H2O = hydroxymethylbilane + 4 NH4(+) [RHEA:13185]
  Cofactors: dipyrromethane
  Function: Tetrapolymerization of the monopyrrole PBG into the hydroxymethylbilane pre-uroporphyrinogen in several discrete steps.
  Evidence for the pathway: by sequence model
Step 4 of 4: Uroporphyrinogen decarboxylase, gene hemE (Ccon26_13560), UniProt A7ZEJ7, EC 4.1.1.37
  uroporphyrinogen III + 4 H(+) = coproporphyrinogen III + 4 CO2 [RHEA:19865]
  Location: Cytoplasm
  Evidence for the pathway: by sequence model
